A compound

Properties:
- Formula: C15H18N4O7S
- Exact mass: 398.0896
- Mol weight: 398.391

Classification:
- Pesticides > Pesticides > Herbicides > Sulfonylurea herbicides

Name of this compound: Ethoxysulfuron
KEGG compound C18440

Cross-references:
- CAS: 126801-58-9
- PubChem: 124489114
- ChEBI: 81748
